MLL-AF4 fusion
KEGG variant 4297v1, Homo sapiens
Type: 
Gene: KMT2A  lysine methyltransferase 2A

## Variations
translocation t(4;11); COSF: 1947 2067 1949

## Networks
Transcription (cancer) (nt06240)

## Diseases
B-cell acute lymphoblastic leukemia (H00001)

## References
Guenther MG et al. Aberrant chromatin at genes encoding stem cell regulators in human mixed-lineage leukemia. Genes Dev 22:3403-8 (2008) PMID:19141473
Slany RK. The molecular biology of mixed lineage leukemia. Haematologica 94:984-93 (2009) PMID:19535349
